Reaction: D-xylose [side 1] = D-xylose [side 2]
Mass and charge balanced. Transport between compartments.
Compounds:
- D-xylose (MNXM169454; chebi:53455), C5H10O5, charge 0, SMILES OC1OC[C@@H](O)[C@H](O)[C@H]1O

The same reaction in each source database:
- BiGG: D-Xylose [model boundary] = D-Xylose [extracellular]
- BiGG: D-Xylose [cytosol] = D-Xylose [extracellular]
- BiGG: D-Xylose [periplasm] = D-Xylose [extracellular]
- BiGG: D-Xylose [cytosol] = D-Xylose [lysosome]
- Rhea: D-xylose(out) = D-xylose(in)
- ModelSEED: Xylose [inside] = Xylose [outside]
- ModelSEED: Xylose [outside] = Xylose [inside]
- ModelSEED: (+)-Xylose [outside] = (+)-Xylose [inside]
- ModelSEED: (+)-Xylose [inside] = (+)-Xylose [outside]
- VMH: Oat spelt xylan [extracellular] => Oat spelt xylan [periplasm]

Names: D-Xylose exchange; D xylose reversible transport; D-xylose transport via diffusion (extracellular to periplasm); Xylose efflux from lysosome; D-xylose reversible transport; D-xylose transport via diffusion; Transport of D-xylose; XYLtex; Transport of D-xylose, extracellular; U170; RXN0-1683.ce.maizeexp.CPD-13038_CPD-13038; TR_met1186_c_r; TR_met1186_c_v; TRANS-RXNBWI-115506.cd.maizeexp.CPD-13038_CPD-13038

Source identifiers: BiGG EX_xyl__D_e, BiGG XYLt, BiGG XYLtex, BiGG XYLtly, Rhea 78427, ModelSEED rxn09385, ModelSEED rxn09650, ModelSEED rxn28577, ModelSEED rxn32426, ModelSEED rxn32428, ModelSEED rxn38738, VMH XYLANtex
MetaNetX MNXR105270
